Sitaxentan Predicted Metabolism Pathway new (PW176176)

Organism: Homo sapiens
Category: Metabolic

Description:
Metabolites of Sitaxentan are predicted with biotransformer.

Proteins:
Cytochrome P450 1A2 (CYP1A2, P05177)

Compounds and other labels in the diagram:
Liver; Sitaxentan

References:
PMID 35536252